Reaction: (1S,2S,4R)-Iso-dihydrocarveol <-> (1S,4R)-Iso-dihydrocarvone (SABIO-RK)